Relations of Homo sapiens SPN in PhosphoSitePlus, through Pathway Commons

SPN has its phosphorylation controlled by PRKCA [PMID 2530225, 19651622, 20058876, 20164059, 22115753, 22424773 and 4 more].